Caption: An illustrative example of glucose metabolic pathways, where the thickness of each arrow represents the typical proportion of the level of the glucose‐derived carbon flux across different cancer types
Paper: On why cancer cells require a great amount of glucose. Xuechen Mu, et al. Quant Biol. 2026 Jun;14(2). PMC12806031, F3
Pathway figure: On why cancer cells require a great amount of glucose
